# ACSL4, acyl-CoA synthetase long-chain family member 4 (Macaca mulatta)

Lipid-related gene in the LIPID MAPS Proteome Database (LMP013720). Gene ID 704908. UniProt F6Z9U8.

Map Location: chromosome:X
KEGG pathways: Adipocytokine signaling pathway; Fatty acid biosynthesis; Fatty acid degradation; Fatty acid metabolism; Metabolic pathways; PPAR signaling pathway; Peroxisome; beta-Oxidation, acyl-CoA synthesis
GO function: arachidonate-CoA ligase activity (IEA); long-chain fatty acid-CoA ligase activity (IEA); very long-chain fatty acid-CoA ligase activity (IEA)
GO process: embryonic process involved in female pregnancy (IEA); lipid biosynthetic process (IEA); negative regulation of prostaglandin secretion (IEA); neuron differentiation (IEA); positive regulation of cell growth (IEA)
GO component: extracellular vesicular exosome (IEA); lipid particle (IEA); membrane (IEA); mitochondrion (IEA)
Domains: AMP-binding, conserved site; AMP-dependent synthetase/ligase